Reaction: NADH + N-(3-Propanal)-N'-(3-propanoyl)-1,4-diaminobutane = spermine dialdehyde + NAD(+) + H2O
Not balanced or not checked.
Compounds:
- NADH (MNXM10; chebi:57945), C21H27N7O14P2, charge -2, SMILES NC(=O)C1=CN([C@@H]2O[C@H](COP(=O)([O-])OP(=O)([O-])OC[C@H]3O[C@@H](N4C=NC5=C4N=CN=C5N)[C@H](O)[C@@H]3O)[C@@H](O)[C@H]2O)C=CC1
- N-(3-Propanal)-N'-(3-propanoyl)-1,4-diaminobutane (MNXM168395; sabiorkM:28268)
- spermine dialdehyde (MNXM82536; chebi:180902), C10H22N2O2, charge 2, SMILES O=CCC[NH2+]CCCC[NH2+]CCC=O
- NAD(+) (MNXM8; chebi:57540), C21H26N7O14P2, charge -1, SMILES NC(=O)C1=CC=C[N+]([C@@H]2O[C@H](COP(=O)([O-])OP(=O)([O-])OC[C@H]3O[C@@H](N4C=NC5=C4N=CN=C5N)[C@H](O)[C@@H]3O)[C@@H](O)[C@H]2O)=C1
- H2O (WATER; mnx:WATER), H2O, charge 0, SMILES [H]O[H]

The same reaction in each source database:
- SABIO-RK: NAD+ + H2O + N,N'-Bis(3-propanal)-1,4-diaminobutane = NADH + H+ + N-(3-Propanal)-N'-(3-propanoyl)-1,4-diaminobutane

Names: aldehyde dehydrogenase (NAD(+))
EC numbers: 1.2.1.3 (aldehyde dehydrogenase (NAD(+)))
Source identifiers: SABIO-RK 13014
MetaNetX MNXR131679
